TIGD6 (tigger transposable element derived 6)
Signalling relations curated in SPIKE. Organism: Homo sapiens.

- Interacts with: CENPB (IP) [PMID 16713569]